SB 743921
organism not stated, Comparative Toxicogenomics Database, MeSH C557279

SB 743921 results in decreased activity of protein:
- KIF11 (PMID 21899292)
